quizartinib-resistant FLT3 mutants

Organism: Homo sapiens
Source: Reactome R-HSA-9702620

Part of: Drug resistance of FLT3 mutants

Quizartinib is a type II tyrosine kinase inhibitor that is in phase III clinical trials for treatment of acute myeloid leukemias with FLT3 internal tandem duplications (ITDs). This pathway describes FLT3 mutants that display resistance to quizartinib (reviewed in Kazi and Roonstrand, 2019; Daver et al, 2019).
References, PMID: 30651634, 31066629

Steps:

Step 1. quizartinib-resistant FLT3 mutants don't bind quizartinib
The following FLT3 mutants are resistant to quizartinib (also known as AC220):
FLT3 A627P (Williams et al, 2013)
FLT3 F691L (Albers et al, 2013; Baker et al, 2013; Galanis et al, 2014; Smith et al, 2015; Williams et al, 2013)
FLT3 Y842C (partial: Williams et al, 2013)
FLT3 Y842H (partial: Albers et al, 2013)
FLT3 N676D (partial: Albers et al, 2013)
FLT3 D835A (Nguyen et al, 2017)
FLT3 D835F (Galanis et al, 2014; Smith et al, 2012; 2013;2015)
FLT3 D835H (Baker et al, 2013; Galanis et al, 2014; Smith et al, 2015)
FLT3 D835V (Galanis et al, 2014; Smith et al, 2012; 2013;2015)
FLT3 D835Y (Galanis et al, 2014; Moore et al, 2012: Nguyen et al, 2017; Smith et al, 2012; 2013;2015)
Failed reaction: it does not take place, and no products form. Normal inputs: quizartinib-resistant FLT3 mutants [plasma membrane] + AC220 [cytosol]
Where:
  quizartinib-resistant FLT3 mutants = any of FLT3 A627P, FLT3 N676D, FLT3 F691I, FLT3 F691L, FLT3 D835F, FLT3 D835H, FLT3 D835V, FLT3 D835Y, FLT3 D835del, FLT3 Y842C, FLT3 Y842H, FLT3 A848P
  FLT3 D835del: with Deletion of residues 835 to 835
  AC220 = quizartinib [Guide to Pharmacology:5658]
References, PMID: 22354205, 23969938, 23392356, 24227820, 28077790

Genes (1): FLT3